MNXR200857: reaction in the MetaNetX namespace

Reaction: malonyl-CoA (MNXM1106093) + 5 H(+) (MNXM1) + L-pipecolate (MNXM684) + 3 NADPH (MNXM738702) = (1R,8aS)-octahydroindolizin-1-ol (MNXM1128829) + CO2 (MNXM13) + 3 NADP(+) (MNXM5) + CoA (MNXM727276) + 2 H2O (WATER)
Mass and charge balanced.

The same reaction in each source database:
- Rhea 67128: L-pipecolate + malonyl-CoA + 3 NADPH + 5 H(+) = (1R,8aS)-octahydroindolizin-1-ol + CO2 + 3 NADP(+) + CoA + 2 H2O
